Ortholog: Straboviridae prehead core component PIP
KEGG ortholog K26763
Symbol: gp67

Pathways
- Virion - Bacteriophages T4 and T7 (map03259)

Functional classification
- KEGG Orthology (KO) > Brite Hierarchies > Viral protein families > Viral proteins
- Viral proteins > dsDNA viruses (phages) > Escherichia phage

References
- Volker TA et al. Gene 67, a new, essential bacteriophage T4 head gene codes for a prehead core component, PIP. I. Genetic mapping and DNA sequence. J Mol Biol 161:479-89 (1982) PMID:7154087
